Subunit: DLL1
Organism: Homo sapiens

Complexes listed under this subunit:
- Delta1 homodimer complex: DLL1 x2 [CORUM, PDB; PMID 12794186; PDB:4xbm]